cyclobenzaprine
Homo sapiens, Comparative Toxicogenomics Database, MeSH C004704

Interactions in context:
- cyclobenzaprine inhibits the reaction [SLC22A2 protein results in increased uptake of 4-(4-dimethylaminostyryl)-1-methylpyridinium] (PMID 21599003)
